Organism: Wolbachia pipientis subsp. Culex pipiens (strain wPip)

Sub-pathway: AMP from IMP
Step 1 of 2: Adenylosuccinate synthetase, gene purA (WP0039), UniProt B3CL83, EC 6.3.4.4
  IMP + L-aspartate + GTP = N(6)-(1,2-dicarboxyethyl)-AMP + GDP + phosphate + 2 H(+) [RHEA:15753]
  Cofactors: Mg(2+)
  Location: Cytoplasm
  Function: Plays an important role in the de novo pathway of purine nucleotide biosynthesis. Catalyzes the first committed step in the biosynthesis of AMP from IMP.
  Evidence for the pathway: by sequence model

Pathway: AMP biosynthesis via de novo pathway (purine metabolism) in Wolbachia pipientis subsp. Culex pipiens (strain wPip).
